Reaction: ATP + Selenomethionine + tRNA(Met) <-> Diphosphate + AMP + Selenomethionyl-tRNA(Met) (SABIO-RK)